Pathway: ectoine biosynthesis
Organism: Methylotuvimicrobium alcaliphilum (strain DSM 19304 / NCIMB 14124 / VKM B-2133 / 20Z) (Methylomicrobium alcaliphilum)

Class: Amine and polyamine biosynthesis

Sub-pathway: L-ectoine from L-aspartate 4-semialdehyde
Step 2 of 3: L-2,4-diaminobutyric acid acetyltransferase, gene ectA (MEALZ_3250), UniProt Q4JQJ5, EC 2.3.1.178
  L-2,4-diaminobutanoate + acetyl-CoA = (2S)-4-acetamido-2-aminobutanoate + CoA + H(+) [RHEA:16901] PMID:16283251
  Regulation: Inhibited by zinc and cadmium.
  Function: Catalyzes the acetylation of L-2,4-diaminobutyrate (DABA) to gamma-N-acetyl-alpha,gamma-diaminobutyric acid (ADABA) with acetyl coenzyme A.
